Malonyl-CoA biosynthesis in Shouchella clausii (strain KSM-K16) (Alkalihalobacillus clausii)

Class: Lipid metabolism

Sub-pathway: malonyl-CoA from acetyl-CoA
Step 1 of 1: Acetyl-coenzyme A carboxylase carboxyl transferase subunit alpha, gene accA (ABC2720), UniProt Q5WEF5, EC 2.1.3.15
  N(6)-carboxybiotinyl-L-lysyl-[protein] + acetyl-CoA = N(6)-biotinyl-L-lysyl-[protein] + malonyl-CoA [RHEA:54728]
  Location: Cytoplasm
  Evidence for the pathway: by sequence model
Step 1 of 1: Acetyl-coenzyme A carboxylase carboxyl transferase subunit beta, gene accD (ABC2721), UniProt Q5WEF4, EC 2.1.3.15
  N(6)-carboxybiotinyl-L-lysyl-[protein] + acetyl-CoA = N(6)-biotinyl-L-lysyl-[protein] + malonyl-CoA [RHEA:54728]
  Cofactors: Zn(2+)
  Location: Cytoplasm
  Evidence for the pathway: by sequence model
